# TENM2
Organism: Homo sapiens
Protein name: Teneurin-2

Receptors in cell-cell communication lists:
1. ADGRL1 (Adhesion G protein-coupled receptor L1): listed by CellChatDB v2, CellPhoneDB v5, ConnectomeDB2025, ICELLNET v2, OmniPath ligrecextra; ADGRL signalling; cell-cell contact; Signaling by Teneurin; ligand-receptor; Adhesion GPCR; inferred from the human pair; PMID 25728924, 34022279, 27091502, 35907405, 29100073, 31354411, 21724987, 24273166
2. ADGRL2 (Adhesion G protein-coupled receptor L2): listed by CellChatDB v2, CellPhoneDB v5, ConnectomeDB2025, ICELLNET v2, OmniPath ligrecextra; ADGRL signalling; cell-cell contact; Signaling by Teneurin; ligand-receptor; Adhesion GPCR; inferred from the human pair; PMID 25728924, 34022279, 27091502, 35907405, 29100073, 31354411, 24273166
3. ADGRL3 (Adhesion G protein-coupled receptor L3): listed by CellChatDB v2, CellPhoneDB v5, ConnectomeDB2025, ICELLNET v2, OmniPath ligrecextra; ADGRL signalling; cell-cell contact; Signaling by Teneurin; ligand-receptor; Adhesion GPCR; PMID 25728924, 34022279, 27091502, 35907405, 29100073, 31354411, 24273166, 32358586, 36746957